CHML: pathway-derived functional interactions
Reactome functional interaction network. Organism: Homo sapiens.

- CHML is acted on by [catalysis] ALS2, ALS2CL, ANKRD27, CCZ1B, DENND1A, DENND1B, DENND1C, DENND2A, DENND3, DENND4A, DENND4B, DENND4C, DENND5A, DENND5B, DENND6A, DENND6B, GAPVD1, HPS1, HPS4, MADD, MON1A, RAB3GAP1, RAB3GAP2, RAB3IL1, RAB3IP, RABGEF1, RGP1, RIC1, RIN1, RIN2, RIN3, SBF1, SBF2, TRAPPC1, TRAPPC10, TRAPPC11, TRAPPC12, TRAPPC13, TRAPPC2L, TRAPPC3, TRAPPC4, TRAPPC5, TRAPPC6A, TRAPPC6B, TRAPPC8, TRAPPC9, YWHAE.
- CHML is functionally linked, without direction, to [same complex, shared input] RAB11A, RAB11B, RAB13, RAB1A, RAB1B, RAB2A, RAB38, RAB3A, RAB5A, RAB8A, RABGGTA, RABGGTB.
- CHML is functionally linked, without direction, to [same complex] RAB10, RAB12, RAB14, RAB18, RAB21, RAB27A, RAB31, RAB32, RAB35, RAB39A, RAB6A, RAB7A, RAB9A.
- CHML is functionally linked, without direction, to [same reaction] TRAPPC2B.